# Mur regulon

Organism: Silicibacter TM1040
Source: RegPrecise 3
Regulator type: Transcription factor
Regulation mode: repressor
Size: 5 genes in 2 operons
Method: comparative genomics reconstruction; positions are relative to the first gene's start codon

Regulated operons:
Operon irr
  Site: TTTGCAAATCCGTTTGAAA at -75 (score 4.5)
  irr (TM1040_0183): Iron-responsive regulator Irr
Operon sitA-sitB-sitC-sitD
  Sites: TGTGAGAATAATTCTCATT at -95 (score 4.5); GTTGCGAAGCGTTCTCATA at -64 (score 4.7)
  sitA (TM1040_0098): Manganese ABC transporter, periplasmic-binding protein SitA
  sitB (TM1040_0099): Manganese ABC transporter, ATP-binding protein SitB
  sitC (TM1040_0100): Manganese ABC transporter, inner membrane permease protein SitC
  sitD (TM1040_0101): Manganese ABC transporter, inner membrane permease protein SitD

Biological process: Manganese homeostasis
Effector: Manganese ion, (Mn2+)
Regulator family: FUR
Regulator locus tag: TM1040_0928
Regulog: Mur - Rhodobacterales
